Schematic overview of anabolic and catabolic signaling in skeletal muscle
Deterioration of Limb Muscle Function during Acute Exacerbation of Chronic Obstructive Pulmonary Disease. Raolat M. Abdulai, et al. Am J Respir Crit Care Med. 2018 Feb 15;197(4):433-449. PMC5821903, F1

Schematic overview of anabolic and catabolic signaling in skeletal muscle. A number of underlying mechanisms contributing to imbalance between muscle protein synthesis and protein breakdown have been implicated in limb muscle mass loss in patients with chronic obstructive pulmonary disease (COPD) (, , –). The ubiquitin proteasome pathway is a major driver of muscle proteolysis and includes the forkhead box O (FOXO) transcription factor–regulated muscle-specific E3 ubiquitin ligases muscle ring finger protein 1 E3-ligase (MuRF-1) and atrogin-1 (, ). The autophagy–lysosomal pathway is another contributing mechanism to protein degradation in response to atrophic stimuli in the setting of COPD (). Conversely, the GH–IGF-1–AKT–mTOR axis positively affects protein synthesis and may attenuate protein breakdown via AKT-mediated negative regulation of FOXO. ActRIIB = activin receptor type IIB; AKT = protein kinase B; AR = androgen receptor; GH = growth hormone; GHR = growth hormone receptor; IGF-1 = insulin-like growth factor 1; IGF1R = insulin-like growth factor 1 receptor; IKK = IκB kinase; IR = insulin receptor; JAK2 = janus kinase 2; JNK = Jun N-terminal kinase; mTOR = mammalian target of rapamycin; MyoD = myogenic differentiation 1; NFκB = nuclear factor-κB; P38 = p38 mitogen-activated protein kinase; PI3K = phosphatidylinositol-4,5-bisphosphate 3-kinase; ROS = reactive oxygen species; STAT = signal transducer and activator of transcription.

Candidate Homo sapiens genes, from OCR of the figure and alias matching: IGF1, IGF1R, GHR, SMAD2, JAK2, AR, MTOR, MYOT
